Organism: Homo sapiens

Complexes listed under this subunit:
CADM1, [this subunit] [PDB; PDB:3bin]
CADM1-4.1B-MPP3 complex: MPP3, CADM1, [this subunit] [CORUM; PMID 25780926]

Subunit: EPB41L3